Organism: Homo sapiens

Regulation collected from pathway and interaction resources:
[this gene product] ([this gene product]) acts on [this gene product] [CellChatDB; PMID 32694982, 35253643]
hsa-miR-23a-3p targets the mRNA of [this gene product] [miRTarBase; PMID 37372085]
Binding partners, no direction known: CRK [DOMINO, SPIKE; PMID 17474147]

Intercellular roles and location: adhesion, cell adhesion, cell surface, cell surface ligand, extracellular, plasma membrane, plasma membrane transmembrane, receptor, transmembrane

Target: PCDHA9
Identifier: Q9Y5H5
Protein name: Protocadherin alpha-9